MNXR176726: RXN-1727.c

Reaction: 1-linoleoyl-2-(3E)-hexadecenoyl-phosphatidylglycerol (MNXM7979) = 1-alpha-linolenoyl-2-(3E)-hexadecenoyl-phosphatidylglycerol (MNXM9576)
Not balanced or not checked.
Compounds:
- 1-linoleoyl-2-(3E)-hexadecenoyl-phosphatidylglycerol (MNXM7979; metacycM:CPD-2185), C40H72O10P, charge -1, SMILES CCCCC/C=C\C/C=C\CCCCCCCC(=O)OC[C@H](COP(=O)([O-])OC[C@@H](O)CO)OC(=O)C/C=C/CCCCCCCCCCCC
- 1-alpha-linolenoyl-2-(3E)-hexadecenoyl-phosphatidylglycerol (MNXM9576; metacycM:CPD-2186), C40H70O10P, charge -1, SMILES CC/C=C\C/C=C\C/C=C\CCCCCCCC(=O)OC[C@H](COP(=O)([O-])OC[C@@H](O)CO)OC(=O)C/C=C/CCCCCCCCCCCC
EC numbers: 1.14.99.-

The same reaction in each source database:
- ModelSEED rxn23726 (RXN-1727.c): 1-(9Z,12Z-octadecadienoyl)-2-(3E-hexadecenoyl)-sn-glycero-3-phospho-(1'-sn-glycerol) = 2 H+ + 1-(9Z,12Z,15Z-octadecatrienoyl)-2-(3E-hexadecenoyl)-sn-glycero-3-phospho-(1'-sn-glycerol)
- ModelSEED rxn23727 (RXN-1727.d): 1-(9Z,12Z-octadecadienoyl)-2-(3E-hexadecenoyl)-sn-glycero-3-phospho-(1'-sn-glycerol) = 2 H+ + 1-(9Z,12Z,15Z-octadecatrienoyl)-2-(3E-hexadecenoyl)-sn-glycero-3-phospho-(1'-sn-glycerol)
